17-phenyltrinorprostaglandin E2
organism not stated, Comparative Toxicogenomics Database, MeSH C092396

Interactions in context:
- 17-phenyltrinorprostaglandin E2 binds to and results in increased activity of PTGER1 protein (PMID 10525081, 11595431, 14622681)
